A KEGG ortholog group

## Reactions catalysed
  Formyl-CoA + Oxalate <=> Formate + Oxalyl-CoA (R07290)

## Pathways
  Glyoxylate and dicarboxylate metabolism (map00630)
  Metabolic pathways (map01100)

## Functional classification
  Enzymes > 2. Transferases > 2.8  Transferring sulfur-containing groups > 2.8.3  CoA-transferases > 2.8.3.16  this ortholog

The ortholog described above: formyl-CoA transferase
KEGG ortholog K07749
Symbol: frc
EC: 2.8.3.16

## Genes in model organisms
  Escherichia coli K-12 MG1655: frc
  Pseudomonas aeruginosa PAO1: PA3733

## Cross-references
  COG: COG1804
  GO: 0033608

## References
  Sidhu H et al. DNA sequencing and expression of the formyl coenzyme A transferase gene, frc, from Oxalobacter formigenes. J Bacteriol 179:3378-81 (1997) PMID:9150242
